Pathway figure: The PTHLH/PTH1R-ATF2 negative-feedback loop
Paper: Autocrine parathyroid hormone-like hormone promotes intrahepatic cholangiocarcinoma cell proliferation via increased ERK/JNK-ATF2-cyclinD1 signaling. Jing Tang, et al. J Transl Med. 2017;15:238. PMC5702246, F6
Automatic matches of the figure's words to Homo sapiens gene names (unchecked): PTHLH, UNK, ATF2

Caption: A model of the PTHLH/PTH1R-ATF2 negative-feedback loop. PTHLH/PTH1R signaling activated the expression and transcriptional activity of ATF2 via the ERK1/2 and JNK signaling pathways to promoted ICC cell growth, and ATF2 positively regulated CyclinD1 expression and negatively regulated PTHLH expression. Treatment with ERK1/2 and JNK signaling pathway inhibitors abolished ATF2 transcriptional activity
